Nitriles (cpd27670) in ModelSEED biochemistry

formula CNR, charge 0; SMILES *C#N

MetaCyc Nitriles

Formed in:
- H+ + Aliphatic-Amides <=> H2O + Nitriles (rxn20284, EC 4.2.1.84)
- No-Alkenyl-Thiohydroximate-O-Sulfates <=> Sulfate + Nitriles (rxn24645)
- THIOHYDROXIMATE-O-SULFATES <=> Sulfate + S + Nitriles (rxn41191)
Consumed in:
- 2 H2O + H+ + Nitriles <=> NH3 + Carboxylates (rxn18180, EC 3.5.5.1)